Regulatory mechanism and metabolic pathways of FSP1 in tumor cells
Targeting Ferroptosis in Tumors: Novel Marine-Derived Compounds as Regulators of Lipid Peroxidation and GPX4 Signaling. Yimao Wu, et al. Mar Drugs. 2025 Jun;23(6). PMC12194754, F6

The regulatory mechanism and metabolic pathways of FSP1 in tumor cells. The figure illustrates the regulatory mechanism of FSP1 in tumor cells and its metabolic pathways. It reveals how FSP1 inhibits lipid peroxidation by consuming NAD(P)H and reducing oxidized coenzyme Q, thereby protecting cells from ferroptosis. Additionally, it demonstrates the regulatory role of the Nrf2 signaling pathway on FSP1 expression, as well as the potential toxic effects of lipid peroxidation products (such as MDA, 4-HNE, and acrolein) on cells
